Acetylated Alginate (cpd17074) in ModelSEED biochemistry

formula C14H18O13, charge 0

Formed in:
- Acetyl-ACP + Epimerized Alginate Dimer <=> ACP + Acetylated Alginate (rxn13806)
- Acetylated Alginate [inside] <=> Acetylated Alginate [outside] (rxn13920)